Gene cluster studied by experiment.
Organism: Segatella copri DSM 18205
Genome: NZ_CP102288.1, 434338-466766
Loci: NQ544_01765-NQ544_01835
Evidence: RNA-seq, qRT-PCR, gas chromatography and mass spectrometry, thin layer chromatography
PMID: 39636128

Genes in order:

NQ544_RS01765, 1-1791 (-): CAZyme, GH43_10 + CBM91
NQ544_RS01770, 1813-3798 (-): CAZyme, GH28
NQ544_RS01775, 4041-5750 (-): transporter, TC 8.A.46.1.3
NQ544_RS01780, 5775-9050 (-): transporter, TC 1.B.14.6.1
NQ544_RS01785, 10381-10668 (-): hypothetical protein
NQ544_RS01790, 10890-12488 (-): DUF5123 domain-containing protein
NQ544_RS01795, 12553-14490 (-): RagB/SusD family nutrient uptake outer membrane protein
NQ544_RS01800, 14509-17745 (-): transporter, TC 1.B.14.6.1
NQ544_RS01805, 18177-21569 (-): CAZyme, CE8
NQ544_RS01810, 21801-25532 (-): CAZyme, GH95
NQ544_RS01820, 26303-27004 (+): hypothetical protein
NQ544_RS01825, 27078-28871 (-): CAZyme, PL1_2
NQ544_RS01830, 28930-31551 (-): CAZyme, GH28 + GH105
NQ544_RS01835, 31833-32429 (+): signal transduction protein, Sigma70_r2,Sigma70_r4_2
NQ544_RS01840 (rpe), 32426-32429 (-): ribulose-phosphate 3-epimerase

Together, these records describe Pectin degradation locus of Segatella copri DSM 18205 (PUL0767).